naphthol AS-E phosphate
Rattus norvegicus, Comparative Toxicogenomics Database, MeSH C495860

Interactions in context:
- naphthol AS-E phosphate inhibits the reaction [[Endosulfan co-treated with Drugs, Chinese Herbal] results in increased expression of CREB1 protein modified form] (PMID 34089567)
- naphthol AS-E phosphate inhibits the reaction [[Endosulfan co-treated with Drugs, Chinese Herbal] results in increased expression of DNM1L protein modified form] (PMID 34089567)
- naphthol AS-E phosphate inhibits the reaction [Potassium Chloride affects the expression of FOS mRNA] (PMID 20211981)
- naphthol AS-E phosphate promotes the reaction [Potassium Chloride results in increased expression of KCNA1 mRNA] (PMID 20211981)
- naphthol AS-E phosphate inhibits the reaction [Potassium Chloride results in increased expression of KCNC3 mRNA] (PMID 20211981)
